OptFlux repository model iCA1273: Arginine and Proline Metabolism
Organism: an organism that the file does not name
44 reactions and 38 genes.

reaction | equation | compartment | EC | gene rule | PMID
acetylornithine deacetylase | N2 Acetyl L ornithine + H2O -> Acetate + Ornithine | cytosol | 3.5.1.14, 3.5.1.16 | ECW_m4313 | -
ornithine carbamoyltransferase | Carbamoyl phosphate + Ornithine <-> L Citrulline + H+ + Phosphate | cytosol | 2.1.3.3 | ECW_m4614 | -
argininosuccinate synthase | L Aspartate + ATP + L Citrulline -> AMP + N omega L Arginino succinate + H+ + Diphosphate | cytosol | 6.3.4.5 | ECW_m3444 | -
argininosuccinate lyase | N omega L Arginino succinate <-> L Arginine + Fumarate | cytosol | 4.3.2.1 | ECW_m4316 | -
arginine decarboxylase | L Arginine + H+ -> Agmatine + CO2 | cytosol | 4.1.1.19 | ECW_m4477 | -
agmatinase | Agmatine + H2O -> Putrescine + Urea | cytosol | 3.5.3.11 | ECW_m3196 | -
Putrescine Transaminase | 2 Oxoglutarate + Putrescine -> 4 Aminobutanal + L Glutamate | cytosol | 2.6.1.29, 2.6.1.82 | ECW_m3340 | -
Aminobutyraldehyde dehydrogenase | 4 Aminobutanal + H2O + NAD+ -> 4 Aminobutanoate + 2 H+ + Nicotinamide adenine dinucleotide reduced | cytosol | 1.2.1.-, 1.2.1.19, 1.2.1.3 | ECW_m1572 | -
4 aminobutyrate transaminase | 4 Aminobutanoate + 2 Oxoglutarate -> L Glutamate + Succinic semialdehyde | cytosol | 2.6.1.19 | ECW_m2859 or ECW_m1398 | -
N acetylglutamate synthase | Acetyl CoA + L Glutamate -> N Acetyl L glutamate + CoA + H+ | cytosol | 2.3.1.1 | ECW_m3060 | -
acetylglutamate kinase | N Acetyl L glutamate + ATP -> N Acetyl L glutamyl 5 phosphate + ADP | cytosol | 2.7.2.8 | ECW_m4315 | -
N acetyl g glutamyl phosphate reductase | N Acetyl L glutamate 5 semialdehyde + NADP+ + Phosphate <-> N Acetyl L glutamyl 5 phosphate + H+ + Nicotinamide adenine dinucleotide phosphate reduced | cytosol | 1.2.1.38 | ECW_m4314 | -
acetylornithine transaminase | N2 Acetyl L ornithine + 2 Oxoglutarate <-> N Acetyl L glutamate 5 semialdehyde + L Glutamate | cytosol | 2.6.1.11 | ECW_m3615 or ECW_m1917 | -
N acetylornithine deacetylase | N Acetyl L glutamate 5 semialdehyde + H2O -> Acetate + L Glutamate 5 semialdehyde | cytosol | - | ECW_m4313 | -
L glutamate 5 semialdehyde dehydratase spontaneous | L Glutamate 5 semialdehyde -> 1 Pyrroline 5 carboxylate + H2O + H+ | cytosol | - | none (spontaneous) | -
1 pyrroline 5 carboxylate dehydrogenase | 1 Pyrroline 5 carboxylate + 2 H2O + NAD+ -> L Glutamate + H+ + Nicotinamide adenine dinucleotide reduced | cytosol | 1.2.1.88, 1.5.1.12 | ECW_m1124 | -
glutamate 5 kinase | ATP + L Glutamate -> ADP + L Glutamate 5 phosphate | cytosol | 2.7.2.11 | ECW_m0356 | -
glutamate 5 semialdehyde dehydrogenase | L Glutamate 5 phosphate + H+ + Nicotinamide adenine dinucleotide phosphate reduced -> L Glutamate 5 semialdehyde + NADP+ + Phosphate | cytosol | 1.2.1.41 | ECW_m0357 | -
2 keto 4 methylthiobutyrate transamination | 2 keto 4 methylthiobutyrate + L Glutamate -> 2 Oxoglutarate + L Methionine | cytosol | 2.6.1.5, 2.6.1.57 | - | -
Succinylornithine transaminase | 2 Oxoglutarate + N2 Succinyl L ornithine -> L Glutamate + N2 Succinyl L glutamate 5 semialdehyde | cytosol | 2.6.1.81 | ECW_m1917 | -
Succinylglutamic semialdehyde dehydrogenase | H2O + NAD+ + N2 Succinyl L glutamate 5 semialdehyde -> 2 H+ + Nicotinamide adenine dinucleotide reduced + N2 Succinyl L glutamate | cytosol | 1.2.1.71 | ECW_m1915 | -
Succinylglutamate desuccinylase | H2O + N2 Succinyl L glutamate -> L Glutamate + Succinate | cytosol | 3.5.1.96 | ECW_m1913 | -
pyrroline 5 carboxylate reductase | 1 Pyrroline 5 carboxylate + 2 H+ + Nicotinamide adenine dinucleotide phosphate reduced -> NADP+ + L Proline | cytosol | 1.5.1.2 | ECW_m0456 | -
Proline dehydrogenase | FAD + L Proline -> 1 Pyrroline 5 carboxylate + FADH2 + H+ | cytosol | 1.5.-.-, 1.5.99.8 | ECW_m1124 | -
succinate semialdehyde dehydrogenase NAD | H2O + NAD+ + Succinic semialdehyde -> 2 H+ + Nicotinamide adenine dinucleotide reduced + Succinate | cytosol | 1.2.1.16, 1.2.1.24 | - | -
succinate semialdehyde dehydrogenase NADP | H2O + NADP+ + Succinic semialdehyde -> 2 H+ + Nicotinamide adenine dinucleotide phosphate reduced + Succinate | cytosol | 1.2.1.16, 1.2.1.79 | ECW_m2858 | -
spermidine synthase | S Adenosylmethioninamine + Putrescine -> 5 Methylthioadenosine + H+ + Spermidine | cytosol | 2.5.1.16 | ECW_m0118 | -
methylthioadenosine nucleosidase | 5 Methylthioadenosine + H2O -> 5 Methylthio D ribose + Adenine | cytosol | 3.2.2.16, 3.2.2.9 | ECW_m0156 | -
5 methylthioribose kinase | 5 Methylthio D ribose + ATP -> 5 Methylthio 5 deoxy D ribose 1 phosphate + ADP + H+ | cytosol | 2.7.1.100 | - | -
5 methylthioribose 1 phosphate isomerase | 5 Methylthio 5 deoxy D ribose 1 phosphate <-> 5 Methylthio 5 deoxy D ribulose 1 phosphate | cytosol | 5.3.1.23 | - | -
5 Methylthio 5 deoxy D ribulose 1 phosphate dehydratase | 5 Methylthio 5 deoxy D ribulose 1 phosphate -> 2 3 diketo 5 methylthio 1 phosphopentane + H2O | cytosol | 4.2.1.109 | - | -
2 3 diketo 5 methylthio 1 phosphopentane degradation reaction | 2 3 diketo 5 methylthio 1 phosphopentane + H2O + O2 -> 2 keto 4 methylthiobutyrate + Formate + 2 H+ + Phosphate | cytosol | - | - | -
2 3 diketo 5 methylthio 1 phosphopentane degradation reaction | 2 3 diketo 5 methylthio 1 phosphopentane + 3 H2O + 2 NAD+ -> 2 keto 4 methylthiobutyrate + Formate + 4 H+ + 2 Nicotinamide adenine dinucleotide reduced + Phosphate | cytosol | - | - | -
Glutathionylspermidine synthetase | ATP + Reduced glutathione + Spermidine -> ADP + Glutathionylspermidine + H+ + Phosphate | cytosol | 6.3.1.8, 6.3.1.9 | ECW_m3262 | -
Glutathionylspermidine amidase | Glutathionylspermidine + H2O -> Reduced glutathione + Spermidine | cytosol | 3.5.1.-, 3.5.1.78 | ECW_m3262 | -
Spermidine acetyltransferase | Acetyl CoA + Spermidine -> N1 Acetylspermidine + CoA + H+ | cytosol | 2.3.1.57 | ECW_m1749 | -
Spermidine acetyltransferase N8 | Acetyl CoA + Spermidine -> CoA + H+ + N8 Acetylspermidine | cytosol | 2.3.1.57, 2.6.1.29 | ECW_m1749 | -
Arginine succinyltransferase | L Arginine + Succinyl CoA -> CoA + H+ + N2 Succinyl L arginine | cytosol | 2.3.1.109 | ECW_m1916 | -
Succinylarginine dihydrolase | 2 H2O + 2 H+ + N2 Succinyl L arginine -> CO2 + 2 Ammonium + N2 Succinyl L ornithine | cytosol | 3.5.3.23 | ECW_m1914 | -
Ornithine Decarboxylase | H+ + Ornithine -> CO2 + Putrescine | cytosol | 4.1.1.17 | ECW_m3223 or ECW_m0743 | -
adenosylmethionine decarboxylase | S Adenosyl L methionine + H+ -> S Adenosylmethioninamine + CO2 | cytosol | 4.1.1.50 | ECW_m0117 | -
aminopeptidase pro gly | H2O + L Prolinylglycine -> Glycine + L Proline | cytosol | - | ECW_m2749 or ECW_m4620 or ECW_m0351 or ECW_m1042 | -
arginine decarboxylase | L Arginine + H+ -> Agmatine + CO2 | periplasm | 4.1.1.19 | ECW_m3198 | -
carbamoyl phosphate synthase glutamine hydrolysing | 2 ATP + L Glutamine + H2O + Bicarbonate -> 2 ADP + Carbamoyl phosphate + L Glutamate + 2 H+ + Phosphate | cytosol | 6.3.5.5 | ECW_m0031 and ECW_m0032 | -